Reaction class: C1a-C1x:*-C1y:C2b-C1x; C2b-C1x:*-*:C1a+C2b-C1x+C1y; C2b-C1y:*-C1x:C2b+C5a-C1x+C5a
KEGG reaction class RC01858 (atom-type changes at the reaction centre, the different atoms and the matched atoms)

Substrate-product pairs:
- Crotonoyl-CoA / Cyclopropanecarboxyl-CoA

Reactions:
- Cyclopropanecarboxyl-CoA <=> Crotonoyl-CoA (R07829)

Pathways:
- Aminobenzoate degradation (rn00627)
- Microbial metabolism in diverse environments (rn01120)
